Organism: Homo sapiens
Source: HPA subcellular, main location

Members (775):
1. A4GALT, AARS2, AASS, AATK, ABAT, ABCB7, ABCB8, ABHD10, ABHD11, ABLIM2, ACAA2, ACAD9, ACADM, ACADS, ACADSB, ACADVL, ACAT1, ACO2, ACOD1, ACOT1, ACOT2, ACSF3, ACSL5, ACSS3, ADCY1, ADCY4, ADGRF4, AFG3L2, AFMID, AGK, AGPAT5, AIFM1, AIFM3, AIM2, AK2, AK3, AK4, AKAP1, ALAS1, ALDH18A1, ALDH1B1, ALDH1L2, ALDH4A1, ALDH5A1, ALDH6A1, ALDH7A1, ALKBH7, AMT, ANKRD33B, ANKRD34C
2. ANKRD44, ANKRD63, APBB2, APCDD1L, APOO, APOOL, AREG, ARG2, ARHGAP20, ARMC1, ARMC10, ARMC12, ARMCX1, ARMCX2, AS3MT, ASB18, ATAD3A, ATAD3B, ATAD3C, ATP5F1A, ATP5F1B, ATP5IF1, ATP5ME, ATP5MF, ATP5MG, ATP5MGL, ATP5MJ, ATP5MK, ATP5PB, ATP5PD, ATP5PF, ATP5PO, ATP6V1C2, ATPAF1, B3GNT4, BAD, BCKDHB, BCKDK, BCL2, BCL2L1, BCL2L11, BCL2L13, BDH1, BMP6, BNIP3L, BPHL, BTN2A2, C14orf119, C18orf63, C1orf43
3. C5orf63, C6orf118, CA5B, CARD16, CARD19, CASP3, CASP9, CCDC120, CCDC191, CCDC90B, CCM2, CCN6, CCR7, CD101, CDK5RAP1, CDRT4, CEND1, CHAC1, CHCHD10, CHCHD2, CHCHD3, CHCHD4, CHCHD5, CHCHD6, CHDH, CHST1, CIAPIN1, CIBAR1, CISD1, CLPP, CLPX, CMC2, CMC4, CMPK2, COA1, COA3, COA5, COA6, COASY, COQ4, COQ8A, COQ8B, COX10, COX14, COX15, COX16, COX17, COX20, COX4I1, COX5B
4. COX6A1, COX6B1, COX6C, COX7A2L, CPOX, CPT1A, CREBL2, CS, CYB5R1, CYC1, CYCS, CYP11B1, CYP11B2, CYP19A1, CYP1B1, CYP24A1, CYP27A1, D2HGDH, DAND5, DARS2, DBT, DCAF15, DCAF5, DDAH2, DDT, DDX49, DECR1, DEFB119, DEGS1, DEPP1, DEPTOR, DHFR, DHFR2, DHODH, DHRS2, DHRS3, DHTKD1, DHX30, DIABLO, DLAT, DLD, DMAC2, DMGDH, DMRTA2, DNA2, DNAJA3, DNAJC11, DNASE1L2, DNLZ, DPY19L2
5. DPYSL4, DTYMK, EARS2, ECH1, ECHDC2, ECHS1, ECI1, EFEMP1, EIF4E2, EML6, ERAL1, ETFA, ETFB, ETFDH, ETHE1, EXD2, EXOG, FAHD1, FAM136A, FAM162A, FAM167A, FAM181B, FAM234A, FAM83F, FASTK, FASTKD1, FASTKD2, FBP1, FBXL12, FBXO21, FBXW5, FDX1, FDXR, FGFR1OP2, FH, FHIP1B, FIS1, FKBP8, FMC1, FN3K, FOXRED1, FRMD6, FXN, FXYD2, GADD45GIP1, GATB, GATD3, GATM, GCDH, GDAP1
6. GFM1, GFM2, GHITM, GJB2, GLCE, GLDC, GLOD5, GLRX5, GLS, GLUD1, GLUD2, GLYATL2, GNG12, GPAM, GPAT2, GPD2, GPT2, GREB1L, GRK6, GRPEL1, GRPEL2, GRSF1, GSE1, GTPBP3, GTPBP6, GTPBP8, HADH, HADHA, HADHB, HARS2, HAX1, HCCS, HDHD5, HEATR6, HHIPL2, HIBCH, HIGD1A, HIGD2A, HIGD2B, HINT2, HK1, HKDC1, HMGCS2, HPDL, HRNR, HS2ST1, HSDL1, HSDL2, HSPA9, HSPBAP1
7. HSPD1, HTD2, HTRA2, IARS2, IBA57, ICA1L, ICAM3, IDH2, IDH3A, IDH3B, IFI6, IGSF22, IL18R1, IMMP1L, IMMP2L, IMMT, ISOC2, ITPK1, IVD, KCNAB3, KCNJ3, KCTD12, KCTD18, KGD4, KIF16B, KLC4, KLHL29, L2HGDH, LACTB, LANCL3, LARS2, LETM1, LETMD1, LGALS2, LINGO3, LONP1, LRP4, LRPPRC, LRRC36, LRRIQ4, LYSMD2, M1AP, MACC1, MAIP1, MALSU1, MANBAL, MAOA, MARCHF5, MAVS, MBLAC2
8. MCAT, MCCC1, MCCC2, MCL1, MCU, MCUB, MDH2, ME2, MECR, METTL4, MFF, MFN1, MFN2, MGARP, MGME1, MGST1, MICOS10, MICOS13, MICU1, MIGA1, MIPEP, MIX23, MMAB, MOCOS, MPC1, MPST, MRM1, MRM3, MRPL1, MRPL10, MRPL11, MRPL12, MRPL14, MRPL15, MRPL18, MRPL19, MRPL2, MRPL20, MRPL22, MRPL28, MRPL34, MRPL37, MRPL38, MRPL39, MRPL40, MRPL41, MRPL44, MRPL45, MRPL46, MRPL47
9. MRPL48, MRPL50, MRPL51, MRPL52, MRPL53, MRPL54, MRPL57, MRPL58, MRPL9, MRPS10, MRPS11, MRPS14, MRPS15, MRPS18B, MRPS2, MRPS21, MRPS22, MRPS23, MRPS25, MRPS26, MRPS27, MRPS28, MRPS31, MRPS34, MRPS35, MRPS5, MRPS6, MRPS7, MRPS9, MT-CO1, MT-CYB, MT-ND4, MT-ND4L, MTARC1, MTCH2, MTERF1, MTERF3, MTFP1, MTFR1, MTFR1L, MTG1, MTHFD1L, MTHFD2, MTIF2, MTIF3, MTPAP, MTX1, MTX2, MTX3, MXRA5
10. MYO19, MYOM2, MYORG, NADK2, NAGS, NAT14, NAT8L, NDUFA10, NDUFA12, NDUFA13, NDUFA2, NDUFA4, NDUFA4L2, NDUFA5, NDUFA7, NDUFA8, NDUFA9, NDUFAB1, NDUFAF2, NDUFAF4, NDUFAF8, NDUFB1, NDUFB11, NDUFB4, NDUFB5, NDUFB6, NDUFB8, NDUFB9, NDUFC1, NDUFC2, NDUFC2-KCTD14, NDUFS1, NDUFS2, NDUFS3, NDUFS4, NDUFS8, NDUFV1, NDUFV2, NDUFV3, NGRN, NHLRC4, NIPSNAP2, NLGN2, NLN, NLRP4, NLRX1, NME4, NMNAT3, NNT, NOA1
11. NOD1, NRP1, NSD3, NT5DC3, NUBPL, OAT, OCIAD2, OGDH, OSGEPL1, OTC, OTULIN, OXA1L, OXCT1, PACS2, PAGE5, PAPSS2, PARL, PC, PCCA, PCK2, PCMTD2, PDCD2L, PDF, PDHA1, PDHA2, PDHB, PDK3, PDP2, PDPR, PDZRN4, PET100, PGAM5, PGM2L1, PHB1, PHB2, PHYHIP, PHYKPL, PILRB, PITRM1, PLAAT2, PLAAT3, PLD5, PLEKHJ1, PLEKHO1, PLGRKT, PLSCR3, PLXNC1, PMPCA, PMPCB, PNKD
12. PNMA6A, PNPT1, POLDIP2, POLG, POLG2, POLRMT, PPA2, PPCS, PPFIBP2, PPIF, PPM1K, PPOX, PRDX1, PRDX5, PRELID1, PRODH, PRORP, PTCD1, PTCD3, PTPMT1, PTRH2, PYCR2, PYROXD2, QDPR, QTRT1, RAB5IF, RARS2, RASGEF1C, RBFA, RCAN2, REXO2, RHOT2, RICTOR, RMDN3, RMND1, RNF138, RPUSD4, RSAD1, RTKN, RTP3, S100A10, S1PR4, SAMD13, SAMM50, SARDH, SARM1, SBK3, SCO2, SDC3, SDHA
13. SDHAF1, SDHAF3, SDHAF4, SDHB, SEL1L3, SELENOO, SETD3, SFXN1, SFXN2, SFXN3, SGIP1, SH3GL3, SHMT2, SIAH1, SIAH3, SIRT5, SLC11A1, SLC11A2, SLC22A4, SLC22A5, SLC25A10, SLC25A13, SLC25A14, SLC25A16, SLC25A18, SLC25A19, SLC25A22, SLC25A23, SLC25A24, SLC25A26, SLC25A27, SLC25A3, SLC25A31, SLC25A32, SLC25A34, SLC25A37, SLC25A4, SLC25A42, SLC25A44, SLC25A46, SLC25A5, SLC25A51, SLC25A52, SLC25A6, SLC37A4, SLC3A1, SLC41A1, SLC44A1, SLC51B, SLC6A13
14. SLC6A17, SLIRP, SLITRK3, SMDT1, SMIM12, SNPH, SNX19, SOD2, SP9, SPATA18, SPATA31G1, SPATA9, SPMIP5, SPSB3, SQOR, SSBP1, STARD7, STMP1, SUCLA2, SUCLG1, SUCLG2, SUPV3L1, SUV39H2, SYNJ2BP, TACO1, TAOK3, TBC1D32, TBRG4, TCIRG1, TEFM, TFAM, TFB2M, THAP9, TIMM10, TIMM13, TIMM23, TIMM29, TIMM44, TIMM8A, TIMM9, TIMMDC1, TMCO6, TMEM11, TMEM126B, TMEM132A, TMEM141, TMEM144, TMEM176A, TMEM179, TMEM18
15. TMEM70, TMEM71, TMLHE, TOMM20, TOMM22, TOMM40, TOMM5, TOMM6, TOMM70, TOP1MT, TRAF6, TRAM1L1, TRAP1, TRIM3, TRIT1, TRMT10C, TRMT61A, TRMU, TRNT1, TRPT1, TSFM, TSPO, TST, TTC19, TTC27, TTC32, TTLL4, TUFM, TXN2, TXNDC16, TYW5, UBE2H, UCP2, UGT8, UQCC2, UQCRC1, UQCRC2, UQCRFS1, UQCRQ, USP54, VARS2, VASN, VDAC2, VDAC3, VPS13A, VPS26C, VPS35L, VWA5B1, WARS2, WIPF3
16. WSB1, XK, XKR9, XPNPEP3, YARS2, YJEFN3, YME1L1, YRDC, ZBTB3, ZCCHC24, ZNF19, ZNF200, ZNF211, ZNF230, ZNF26, ZNF428, ZNF467, ZNF48, ZNF615, ZNF625, ZNF7, ZNF710, ZNF862, ZNFX1, ZNHIT3

Category: Mitochondria